OptFlux repository model iCyh755: Fructose and mannose metabolism
Organism: an organism that the file does not name
6 reactions and 8 genes.
The model file names no subsystems; reactions are grouped by the subsystem or pathway that their identifiers have in BiGG, VMH, KEGG or MetaCyc, so a group may be only a fragment of its pathway.

reaction | equation | compartment | EC | gene rule | PMID
D-Mannose 6-phosphate 1,6-phosphomutase | D-mannose-6-phosphate ⇌ D-Mannose1-phosphate | cytosol | 5.4.2.8 | Cyan8802_2912 or Cyan8802_1796 | -
GDP:D-mannose-1-phosphate guanylyltransferase | GDP + D-Mannose1-phosphate → H+ + Phosphate + GDP-mannose | cytosol | 2.7.7.22 | Cyan8802_3336 | -
GDPmannose 4,6-hydro-lyase | GDP-mannose → H2O + GDP-4-dehydro-D-rhamnose | cytosol | 4.2.1.47 | Cyan8802_3545 or Cyan8802_2150 | -
GDP-L-fucose:NADP+ 4-oxidoreductase (3,5-epimerizing) | NADP + GDP-L-fucose ⇌ H+ + NADPH + GDP-4-dehydro-D-rhamnose | cytosol | 1.1.1.271 | Cyan8802_3544 or Cyan8802_2371 | -
GTP:alpha-D-mannose-1-phosphate guanylyltransferase | H+ + GTP + D-Mannose1-phosphate → PPi + GDP-mannose | cytosol | 2.7.7.13 | Cyan8802_2912 | -
D-Fructose 1-phosphate D-glyceraldehyde-3-phosphate-lyase | D-fructose-1-phosphate ⇌ Glycerone-phosphate + D-Glyceraldehyde | cytosol | 4.1.2.13 | Cyan8802_0994 | -